Caption: Types of Hypochlorous Acid-Modified Amino Acid Residues. HOCl modifies various amino acid residues, regulating the Keap1-Nrf2 and RcrR pathways to mediate cellular antioxidant defense and bacterial HOCl resistance, and modulates cell fate via the MAPK pathway
Paper: Advances in endogenous hypochlorous acid-mediated regulation of tumor cell fates. Weikang Zhao, et al. Front Cell Dev Biol. 2026 May 28;14(NA). PMC13254268, F2
Pathway figure: Types of Hypochlorous Acid-Modified Amino Acid Residues
